Pathway figure: Hypothetical mechanistic network derived from predicted upstream regulators for genes found to be differentially expression in chondrocytes in transition from monolayer to alginate bead cultures (redifferentiation)
Paper: A systems biology approach to defining regulatory mechanisms for cartilage and tendon cell phenotypes. A. J. Mueller, et al. Sci Rep. 2016;6:33956. PMC5037390, Figure 6
Text mining of the figure suggests these Homo sapiens genes: TGFB2, APOE, JUN, ATF4, NFE2L2, NFKBIA, SOX9, FOS, CXCL2, BHLHE40, EGR1, ATF3, COL2A1, HIF1A, GPNMB

Caption: (a) Hypothetical mechanistic network derived from predicted upstream regulators for genes found to be differentially expression in chondrocytes in transition from monolayer to alginate bead cultures (redifferentiation). Genes showing lower expression in monolayer relative to alginate beads (Hif1a, Nfe2l2, Atf3) are coloured green (i.e. indicating higher expression in alginate cultures); genes in orange are predicted. Genes more highly expressed in monolayer are not shown (absence of red-coloured genes). In monolayer chondrocytes PDGF BB mediated effects are predicted to be inactive for the observed expression profile, i.e. activated in alginate cultures. Ingenuity® canonical pathways significantly enriched for this expression profile included ‘NRF2-mediated oxidative stress’, ‘PI3K/AKT signalling’ and ‘the role of osteoblasts, osteoclasts and chondrocytes in rheumatoid arthritis’. The physiological function terms ‘differentiation of cells’ (p = 1.6e-14) and ‘apoptosis’ (p = 4.9e-12) were highly enriched in this subnetwork. Nodes with a pink border were enriched for ‘condensation of cartilage tissue’, p = 2.07e-7. The small molecule inhibitor of the PI3K/AKT pathway ‘LY294004’ was predicted to be activated based upon the supplied gene expression profile (z-score = 4.58, overlap p-value = 3.3e-15, 219 gene interactions). This mechanistic network indicates that PI3K signalling and PDGF BB are likely to be active in the redifferentiation phenotype in alginate cultures; the PI3K inhibitor LY294004 describes the inverse for monolayer cells. (b) Using the same elements a protein-protein association network consisting of nodes (proteins) and edges (evidence of associations) indicates a shared function between selected nodes, but not necessarily physical interactions. Sources for associations are defined in the network legend. Elements determined to influence differentiation status of chondrocytes and tenocytes in culture are shown to have significant enrichment for protein-protein interactions (p < 0.0001) indicating that as a group they are biologically connected. Some elements did not demonstrate evidence of association in this network (GPNMB, CHI3L).
